b3glctb (ZFIN:ZDB-GENE-091204-128)
Organism: Danio rerio
Type: Gene Ontology causal activity model

Annotated activities:
- b3glctb has glycosyltransferase activity [PMID 28926587]